DRD4: innate immunity interactions
Curated in InnateDB. Organism: Homo sapiens.

DRD4 interacts with KCNJ3 (physical association). affinity chromatography technology, PMID 12297500; coimmunoprecipitation, fibroblast, kidney, PMID 12297500
DRD4 interacts with KCNJ6 (physical association). coimmunoprecipitation, fibroblast, kidney, PMID 12297500
DRD4 interacts with KCNJ9 (physical association). affinity chromatography technology, PMID 12297500; coimmunoprecipitation, fibroblast, kidney, PMID 12297500
KCNJ5 interacts with DRD4 (physical association). affinity chromatography technology, PMID 12297500; coimmunoprecipitation, fibroblast, kidney, PMID 12297500